Regulon: UPC2 regulon
Organism: Candida albicans SC5314
Source: YEASTRACT+ (part 1 of 2)
Targets: 4380 genes: 196 with DNA binding evidence, 4346 with expression evidence, 162 with both
Sign: positive means that the factor raises the gene's expression
Systematic name: C1_08460C_A
Product: Upc2p

EMSA (direct evidence; PMID 15855491). Strain SC5314. Condition: Control. Genes bound (1):
ERG2

Chip-on-chip (direct evidence; PMID 20870877). Strain SC5314. Condition: Ketoconazole. Genes negatively regulated (6):
BMT3, C1_04470C_A, CR_04820W_A, GLX3, MLS1, UPC2

Chip-on-chip (direct evidence; PMID 20870877). Strain SC5314. Condition: Hypoxia. Genes positively regulated (11):
C1_10200C_A, C3_01540W_A, ERG1, ERG11, ERG2, ERG5, ERG6, MDR1, RPL2, RPS23A, UPC2

Chip-on-chip (direct evidence; PMID 20870877). Strain SC5314. Condition: Hypoxia. Genes negatively regulated (1):
GLX3

ChIP (direct evidence; PMID 18390649). Strain SC5314. Condition: Control. Genes bound (195):
AAH1, ABP1, ACE2, AHP1, ALK2, APL2, ARC18, ASC1, ATP14, ATX1, BIO2, C1_00160C_A, C1_02450C_A, C1_02780W_A, C1_03790C_A, C1_04470C_A, C1_04580C_A, C1_04930C_A, C1_05540C_A, C1_07590C_A, C1_07950C_A, EFR3, C1_09950C_A, C1_10200C_A, C1_10320W_A,
C1_11390W_A, C1_11790W_A, C1_12660W_A, C1_12740W_A, C1_13650C_A, C2_00740C_A, ENT2, C2_01420C_A, C2_02710C_A, C2_04100W_A, C2_05410W_A, C2_05530C_A, C2_05710C_A, C2_06760C_A, C2_07290W_A, C2_08330W_A, C2_10470C_A, C3_00400C_A, C3_01540W_A, C3_02850C_A, C3_02990C_A, C3_03460C_A, C3_06860C_A, C4_00840W_A, SMF11,
C4_01140C_A, C4_01280C_A, TAP42, C4_02570C_A, C4_03710C_A, C4_04280C_A, C4_04990C_A, C4_05390W_A, C4_05810W_A, C4_05890W_A, C5_01090C_A, C5_03550W_A, C5_04860C_A, C6_00230W_A, C6_00700C_A, AIP5, C6_02150C_A, C6_03960W_A, C7_00350C_A, C7_01440W_A, C7_03780C_A, C7_03860W_A, CBP1, CDC12, CDR1,
CHA1, CIS2, CPY1, CR_01770C_A, CR_01780W_A, CR_02390W_A, CR_02590C_A, CR_03520C_A, CR_03860C_A, CR_04120C_A, CR_04820W_A, CR_04860C_A, CR_05680C_A, CR_09110C_A, CR_09750C_A, CYS3, DIM1, EAF6, ECM3, EFT2, ERD1, ERG1, ERG10, ERG11, ERG2,
ERG24, ERG25, ERG251, ERG4, ERG5, ERG6, ERG9, GCS1, GDT1, GIG1, GLK1, GLX3, GRF10, GRP2, GSP1, GVP36, HHT2, HMT1, HNM1, HPA2, HSP60, HSX11, IMH3, INO2, IPP1,
KAR2, LEA1, LEU1, LHS1, LIG4, LYS1, MCM3, MDR1, MET6, MEU1, MIF2, MLS1, NCP1, NMD5, NUP188, OFD1, ORC3, PAM16, PEX4, PFY1, PR26, PRE9, PTC6, PTH1, PXA1,
RPL12, RPL13, RPL14, RPL15A, RPL19A, RPL2, RPL32, RPL37B, RPL39, RPS1, RPS13, RPS15, RPS17B, RPS22A, RPS23A, RPS30, RPS6A, SAH1, SAM2, SDH1, SEC22, SEC3, SEC65, SET3, SHA3,
SNL1, SRB1, SSF1, SSO2, SUT1, TGL99, TOM20, TSA1, TSA1B, UPC2, URA3, VPH1, VTC4, YFH1, YKE2, YOR1, YPT31, ZCF30, ZCF7, ZSF1

Northern blot - wt vs TF mutant (indirect evidence; PMID 15590814). Strain SC5314. Condition: Fluconazole. Genes positively regulated (2):
ERG11, ERG2

Northern blot - wt vs TF mutant (indirect evidence; PMID 15855491). Strain SC5314. Condition: Fluconazole. Genes positively regulated (4):
ERG11, ERG2, ERG25, ERG7

Luciferase - wt vs TF mutant (indirect evidence; PMID 17951521). Strain SC5314. Condition: Miconazole. Genes positively regulated (1):
ERG11

Northern blot - wt vs TF overexpression (indirect evidence; PMID 18390649). Strain SC5314. Condition: Control. Genes positively regulated (7):
CBP1, CDR1, ERG11, MDR1, SMF12, SUT1, YOR1

Northern blot - wt vs TF mutant (indirect evidence; PMID 18390649). Strain SC5314. Condition: Lovastatin. Genes negatively regulated (2):
CDR1, MDR1

Northern blot - wt vs TF mutant (indirect evidence; PMID 18390649). Strain SC5314. Condition: Lovastatin. Genes positively regulated (1):
ERG11

Northern blot - wt vs TF mutant (indirect evidence; PMID 18390649). Strain SC5314. Condition: Hypoxia. Genes positively regulated (2):
ERG11, MDR1

Microarray analysis - wt vs TF mutant (indirect evidence; PMID 18487346). Strain SC5314. Condition: Control. Genes negatively regulated (11):
C1_07470C_A, C2_02260W_A, C5_01430C_A, C7_00350C_A, CR_00570W_A, CR_02420W_A, LYS4, MAS2, MET14, MET3, PET127

Proteomics - wt vs TF mutant (indirect evidence; PMID 19750515). Strain SC5314. Condition: Control. Genes positively regulated (18):
ACO1, ACS2, ARO2, CIT1, ERG10, ERG6, GDI1, HAL21, HSP60, IDH2, IMH3, MDH1, MET15, MET6, SAM2, SSC1, STI1, THR4

Proteomics - wt vs TF mutant (indirect evidence; PMID 19750515). Strain SC5314. Condition: Control. Genes negatively regulated (4):
EGD1, PFY1, PGI1, RPP0

GFP - wt vs TF mutant (indirect evidence; PMID 19884367). Strain SC5314. Condition: Control. Genes positively regulated (1):
ERG11

RT-PCR - wt vs TF mutant (indirect evidence; PMID 20870877). Strain SC5314. Condition: Ketoconazole. Genes positively regulated (9):
ERG1, ERG11, ERG3, FBA1, PGA10, PGA7, PGK1, RBT5, TDH3

RT-PCR - wt vs TF mutant (indirect evidence; PMID 20870877). Strain SC5314. Condition: Hypoxia. Genes positively regulated (8):
ERG1, ERG11, ERG3, FBA1, PGA10, PGA7, PGK1, RBT5

Microarray analysis - wt vs TF mutant (indirect evidence; PMID 20871201). Strain SC5314. Condition: Hypoxia. Genes positively regulated (1):
UPC2

RT-PCR - wt vs TF mutant (indirect evidence; PMID 21078937). Strain SC5314. Condition: Control. Genes positively regulated (9):
ERG1, ERG10, ERG11, ERG2, ERG3, ERG5, ERG6, ERG9, UPC2

GFP - wt vs TF mutant (indirect evidence; PMID 21402859). Strain SC5314. Condition: Control. Genes positively regulated (1):
MDR1

Microarray analysis - wt vs TF mutant (indirect evidence; PMID 22923048). Strain SC5314. Condition: Control. Genes negatively regulated (5):
C1_10060C_A, C2_08580W_A, C7_04140C_A, HGT10, SIK1

RT-PCR - wt vs TF mutant (indirect evidence; PMID 22923048). Strain SC5314. Condition: Control. Genes positively regulated (1):
ERG11

RT-PCR - wt vs TF mutant (indirect evidence; PMID 24243794). Strain SC5314. Condition: Control. Genes positively regulated (1):
ERG11

Microarray analysis - WT vs TF Deletion (indirect evidence; PMID 24659578). Strain SC5314. Condition: YPD (1% yeast extract, 2% peptone, and 1% dextrose) at 30ºC inoculated with 10 μg/ml DMSO (Dimethyl sulfoxide). Genes positively regulated (7):
BIO32, C1_01610C_A, C1_12840W_A, C3_05510W_A, CR_10260W_A, PGA26, SLD1

Microarray analysis - WT vs TF Deletion (indirect evidence; PMID 24659578). Strain SC5314. Condition: YPD (1% yeast extract, 2% peptone, and 1% dextrose) at 30ºC inoculated with 10 μg/ml DMSO (Dimethyl sulfoxide). Genes negatively regulated (6):
C1_10540C_A, C1_11760C_A, C2_06750C_A, C3_07330W_A, CR_01090W_A, CUP2

RT-PCR - wt vs TF mutant (indirect evidence; PMID 24659578). Strain SC5314. Condition: Fluconazole. Genes positively regulated (5):
CFL4, ERG11, FET31, FRP1, FTR1

RT-PCR - wt vs TF mutant (indirect evidence; PMID 24659578). Strain SC5314. Condition: Control. Genes positively regulated (1):
ERG11

Microarray analysis - wt vs TF mutant (indirect evidence; PMID 18487346). Strain SC5314. Condition: Control. Genes positively regulated (32):
C1_06920C_A, C2_03020C_A, C3_01540W_A, C3_05760W_A, C3_06670C_A, C4_05440C_A, C5_01070C_A, C5_03260C_A, C5_05200C_A, C6_02650C_A, CR_02300C_A, CR_04120C_A, UBC7, DAG7, DDR48, ECM3, ERG1, ERG24, ERG26, ERG27, FGR51, FTH1, IDP2, MSC7, MDR1,
NCP1, PGA10, PGA7, SET3, SOD4, TEF4, UPC2

Microarray analysis - WT vs TF Deletion (indirect evidence; PMID 20870877). Strain DAY286. Condition: Cells were grown overnight in 5 ml YPD at 30°C, 200 rpm, and 21% O2. Subcultured to an A600 of 0.2 in 50 ml YPD medium, and grown for 3.5 h at 30°C under 1% O2 for 3.5 h. Transcription factor gene deletion. Genes negatively regulated (2190):
AAF1, AAP1, AAT1, AAT21, ABC1, ABP1, ACB1, ACC1, ACF2, ACH1, ACO1, ACO2, ACP1, ACS1, ACS2, ACT1, ADAEC, ADE17, ADH2, ADH5, ADP1, ADR1, AFG1, AGT1, AGC1,
AGE1, AGO1, AGP2, AGP3, AHP1, AHP2, AIP2, AKL1, AKR1, ALD5, ALD6, ALG1, ALG5, ALG8, ALI1, ALK2, ALK8, ALS1, ALS3, ALT1, AMO1, AMS1, ANT1, AOX1, APC1,
APG7, APL2, APL4, APL5, APM4, APR1, ARA1, ARC15, ARC18, ARC19, ARC35, ARC40, ARF1, ARG1, ARG3, ARG4, ARG5,6, ARG8, ARG83, ARL1, ARO1, ARO8, ARO9, ARP2, ARP3,
ARR3, ASK1, ASR1, ASR3, ATF1, ATG1, ATG15, ATG9, ATM1, ATO1, ATP1, ATP14, ATP16, ATP17, ATP18, ATP2, ATP20, ATP3, ATP4, ATP5, ATP6, ATP7, ATP8, ATP9, AUR1,
AVT4, AVT7, AXL1, AXL2, AYR2, BAT21, BBC1, BCR1, BCY1, BEM1, BEM2, BEM3, BFR1, BGL2, BIO2, BIO32, BMH1, BMT3, BMT4, BMT5, BMT6, BMT7, BMT8, BMT9, BNI1,
BNI4, BNR1, BPH1, BRG1, BRN1, BRO1, BTS1, BUB1, BUD14, BUD2, BUD5, BUD7, BUL1, BZZ1, C1_00200C_A, C1_00310W_A, C1_00320W_A, NAA25, C1_00420W_A, ATG18, C1_00450C_A, C1_00520W_A, C1_00530C_A, C1_00570C_A, C1_00580W_A,
C1_00660C_A, C1_00700W_A, C1_00760W_A, C1_00810W_A, C1_00820W_A, C1_00830W_A, C1_00860W_A, C1_00880W_A, GEM1, C1_00920W_A, C1_01010W_A, GAC1, C1_01180C_A, C1_01190C_A, C1_01210W_A, C1_01220C_A, C1_01290C_A, C1_01340C_A, C1_01400C_A, C1_01460W_A, C1_01490W_A, C1_01510W_A, C1_01540W_A, C1_01610C_A, C1_01840C_A,
C1_01930W_A, C1_02020W_A, C1_02040C_A, C1_02060W_A, C1_02100W_A, ATG5, C1_02270C_A, C1_02320C_A, C1_02370C_A, C1_02440C_A, C1_02500W_A, C1_02650W_A, MNN44, PMP5, C1_02730W_A, ATG17, C1_02950W_A, C1_02970W_A, C1_03120W_A, C1_03140W_A, C1_03150C_A, C1_03170C_A, C1_03270W_A, C1_03330C_A, C1_03400W_A,
C1_03460C_A, C1_03490W_A, C1_03600W_A, C1_03720C_A, C1_03910C_A, C1_03940W_A, C1_03960C_A, C1_03990W_A, IFD1, C1_04150C_A, C1_04160C_A, C1_04340C_A, C1_04430C_A, C1_04460C_A, C1_04470C_A, C1_04490W_A, C1_04560W_A, C1_04580C_A, C1_04620W_A, NEO1, C1_04640W_A, C1_04930C_A, C1_04960C_A, C1_05150C_A, C1_05160C_A,
C1_05180C_A, C1_05200C_A, C1_05440C_A, C1_05490C_A, C1_05750C_A, C1_05920W_A, C1_05990C_A, C1_06030C_A, QCR10, C1_06160W_A, C1_06200W_A, C1_06360W_A, C1_06480C_A, C1_06670W_A, C1_06840C_A, C1_07060C_A, RTT102, C1_07160C_A, C1_07220W_A, C1_07260C_A, C1_07390W_A, C1_07400C_A, C1_07590C_A, C1_07610C_A, C1_07640C_A,
C1_07840W_A, C1_07860W_A, C1_07980C_A, C1_07990C_A, OSH2, C1_08340C_A, C1_08530W_A, YPK1, C1_08610C_A, C1_08730W_A, C1_08770W_A, C1_08780W_A, C1_09000W_A, C1_09020W_A, C1_09060C_A, C1_09070W_A, C1_09110W_A, MNN47, C1_09210C_A, C1_09220W_A, C1_09310C_A, C1_09320C_A, C1_09340C_A, EFR3, C1_09440W_A,
C1_09650W_A, RFA3, C1_09770W_A, C1_09780C_A, CUB1, C1_09980C_A, C1_10060C_A, C1_10090C_A, C1_10140C_A, C1_10230C_A, C1_10240C_A, C1_10280C_A, C1_10310W_A, C1_10320W_A, C1_10330C_A, C1_10350C_A, GPC1, C1_10500W_A, C1_10580C_A, C1_10730W_A, C1_11010C_A, C1_11080W_A, C1_11100W_A, C1_11120C_A, C1_11140W_A,
C1_11250W_A, C1_11270W_A, C1_11280W_A, C1_11320C_A, C1_11370C_A, C1_11510C_A, C1_11580W_A, C1_11600W_A, C1_11610C_A, C1_11620W_A, C1_11670W_A, C1_11690W_A, C1_11720W_A, C1_11740W_A, C1_11760C_A, C1_11850W_A, C1_11890W_A, C1_11920W_A, C1_11940C_A, C1_11950W_A, C1_12070C_A, POM1, C1_12140W_A, C1_12150C_A, C1_12180C_A,
C1_12250C_A, C1_12370W_A, C1_12400C_A, C1_12430W_A, C1_12470W_A, MMS2, C1_12700W_A, C1_12710C_A, RIB7, C1_12830C_A, C1_12840W_A, C1_12880C_A, C1_12930C_A, C1_13190W_A, C1_13240W_A, C1_13250W_A, C1_13270W_A, C1_13430C_A, C1_13650C_A, C1_13690C_A, C1_13790C_A, SMF13, ZMS1, C1_14020W_A, C1_14030W_A,
C1_14050C_A, C1_14060W_A, C1_14170W_A, C1_14180W_A, C1_14190C_A, C1_14200W_A, C1_14320C_A, C2_00110W_A, C2_00180C_A, C2_00190C_A, PRP18, C2_00420W_A, C2_00590W_A, C2_00600C_A, C2_00630C_A, C2_00640W_A, C2_00740C_A, C2_00750W_A, C2_00760C_A, C2_00770W_A, C2_00920W_A, C2_00940W_A, C2_01040W_A, C2_01250W_A, C2_01310W_A,
C2_01340W_A, ENT2, C2_01450C_A, C2_01530C_A, C2_01540W_A, C2_01570W_A, C2_01660C_A, C2_01690W_A, C2_01750C_A, C2_01760C_A, C2_01870C_A, C2_01920C_A, C2_01930C_A, C2_02020W_A, C2_02040W_A, C2_02110C_A, C2_02220C_A, C2_02260W_A, C2_02390W_A, C2_02410W_A, C2_02500W_A, C2_02550C_A, C2_02570W_A, C2_02670C_A, C2_02790C_A,
C2_02840C_A, ERI1, C2_02920W_A, BNA31, C2_03020C_A, C2_03140C_A, C2_03150C_A, C2_03170W_A, C2_03210W_A, C2_03290W_A, C2_03340W_A, C2_03360W_A, C2_03490C_A, C2_03500W_A, C2_03530W_A, C2_03570C_A, C2_03760C_A, C2_03800C_A, C2_03900C_A, C2_03970W_A, C2_04100W_A, RIM111, C2_04330C_A, C2_04340C_A, C2_04400W_A,
C2_04450W_A, C2_04480W_A, C2_04740C_A, C2_04750W_A, C2_04830W_A, C2_04850C_A, C2_05020W_A, C2_05040C_A, C2_05130W_A, C2_05290C_A, C2_05330C_A, C2_05560W_A, C2_05580W_A, C2_05590C_A, C2_05770W_A, C2_05810W_A, C2_05820W_A, C2_05910W_A, C2_05990C_A, C2_06030W_A, C2_06040C_A, C2_06320W_A, C2_06490W_A, C2_06510W_A, CIS302,
SKY2, C2_06780C_A, ZTA1, C2_07080C_A, C2_07140W_A, C2_07270W_A, C2_07280W_A, C2_07540W_A, C2_07550W_A, C2_07720C_A, C2_07760W_A, C2_07790C_A, C2_07860W_A, C2_08020C_A, C2_08260W_A, C2_08330W_A, C2_08340C_A, C2_08390W_A, C2_08460C_A, C2_08620W_A, C2_08690C_A, C2_08720W_A, C2_08830W_A, C2_08850C_A, FPK1,
C2_08920W_A, RPN12, C2_08960C_A, C2_08990C_A, C2_09000C_A, C2_09030W_A, C2_09050C_A, C2_09070C_A, C2_09110C_A, C2_09240C_A, C2_09250W_A, C2_09280C_A, C2_09620W_A, C2_09630C_A, C2_09680W_A, C2_09690C_A, C2_09710C_A, C2_09760W_A, C2_09810C_A, C2_09860C_A, C2_09870W_A, C2_09880C_A, C2_09910C_A, C2_09960W_A, C2_09970C_A,
C2_09980W_A, C2_10050W_A, C2_10120W_A, UBP8, ECS1, C2_10160W_A, C2_10170C_A, C2_10300C_A, C2_10330C_A, C2_10600W_A, C2_10630W_A, C2_10720C_A, C3_00010C_A, C3_00030C_A, C3_00190W_A, C3_00360W_A, C3_00390W_A, C3_00400C_A, C3_00630W_A, C3_00640W_A, EIS1, C3_00910W_A, C3_00940W_A, C3_01120W_A, C3_01130C_A,
C3_01140W_A, C3_01170W_A, C3_01180C_A, C3_01190C_A, C3_01220W_A, C3_01230C_A, C3_01280W_A, C3_01310W_A, C3_01340W_A, C3_01420C_A, C3_01510W_A, C3_01610W_A, C3_01720C_A, C3_01790C_A, C3_01800C_A, PAL1, C3_01900C_A, PMP3, C3_02060W_A, C3_02080W_A, C3_02140C_A, C3_02190C_A, C3_02290W_A, YSY6, C3_02570W_A,
C3_02710W_A, C3_02760C_A, C3_02770C_A, C3_02790W_A, C3_02920W_A, WSS1, C3_03080W_A, C3_03100C_A, C3_03130C_A, C3_03150W_A, C3_03160C_A, C3_03370C_A, C3_03410C_A, C3_03430C_A, C3_03470W_A, C3_03530W_A, C3_03690W_A, C3_03760W_A, C3_03980C_A, C3_04130W_A, C3_04260W_A, C3_04330C_A, C3_04410C_A, C3_04420W_A, C3_04450C_A,
C3_04460W_A, C3_04630W_A, C3_04650W_A, C3_04720C_A, C3_04800C_A, C3_04840C_A, C3_04920C_A, C3_04970C_A, C3_05280C_A, C3_05360C_A, C3_05510W_A, C3_05550C_A, C3_05790C_A, C3_05850W_A, C3_06040W_A, C3_06290W_A, C3_06490W_A, C3_06520C_A, C3_06550C_A, C3_06600C_A, C3_06610W_A, C3_06630W_A, C3_06670C_A, C3_06680C_A, C3_06690C_A,
C3_06710W_A, C3_06730W_A, C3_06810W_A, C3_06920W_A, C3_06950W_A, C3_06990W_A, C3_07030C_A, C3_07050W_A, C3_07070C_A, C3_07100C_A, C3_07120W_A, DRS2, C3_07330W_A, C3_07540C_A, C3_07630C_A, C3_07760C_A, C3_07840C_A, C3_07880C_A, VMA6, C4_00030C_A, C4_00050W_A, C4_00060W_A, C4_00070C_A, C4_00080C_A, C4_00170W_A,
C4_00190W_A, C4_00260W_A, C4_00290C_A, C4_00320C_A, C4_00330C_A, C4_00380W_A, C4_00390W_A, C4_00410W_A, C4_00420C_A, C4_00460C_A, C4_00470C_A, C4_00500W_A, MMM1, C4_00580W_A, C4_00590C_A, C4_00610W_A, C4_00680W_A, C4_00700C_A, C4_00710W_A, C4_00730C_A, C4_00740W_A, C4_00770C_A, YPP1, C4_00820W_A, C4_00840W_A,
C4_00850C_A, C4_00860C_A, C4_00880W_A, C4_00910C_A, C4_00950C_A, C4_01020C_A, C4_01090C_A, C4_01120C_A, C4_01140C_A, C4_01220C_A, C4_01230C_A, C4_01240C_A, C4_01280C_A, C4_01290W_A, C4_01300W_A, C4_01310W_A, C4_01420W_A, C4_01430C_A, C4_01460C_A, C4_01470W_A, C4_01510W_A, C4_01560C_A, C4_01650C_A, C4_01660W_A, TAP42,
C4_01730C_A, C4_01760W_A, C4_01780C_A, ATG11, C4_01820C_A, C4_01830C_A, C4_01840C_A, C4_01860C_A, C4_01910W_A, C4_01930C_A, C4_01950W_A, C4_01960C_A, C4_01970W_A, C4_01990W_A, C4_02040W_A, C4_02080W_A, GPI14, C4_02110W_A, C4_02150C_A, C4_02160C_A, C4_02170C_A, C4_02190C_A, C4_02200C_A, C4_02210W_A, HQD2,
C4_02330C_A, C4_02340W_A, C4_02420C_A, C4_02430W_A, C4_02450W_A, C4_02460W_A, PRE7, C4_02510W_A, C4_02520C_A, C4_02570C_A, C4_02580W_A, SLX4, CAC1, C4_02620C_A, C4_02660W_A, C4_02670W_A, C4_02680C_A, C4_02690W_A, C4_02700W_A, C4_02720C_A, C4_02740W_A, C4_02770C_A, C4_02780W_A, C4_02860W_A, C4_02920W_A,
C4_02930W_A, C4_02950C_A, C4_02960W_A, C4_03000C_A, MGM1, C4_03050C_A, C4_03080W_A, C4_03090W_A, DNF3, C4_03130W_A, C4_03150W_A, C4_03160C_A, C4_03170W_A, C4_03190W_A, C4_03200C_A, C4_03290W_A, C4_03320W_A, CPD2, AIF1, C4_03370C_A, C4_03460C_A, C4_03480C_A, C4_03490C_A, C4_03530W_A, C4_03560W_A,
C4_03580W_A, C4_03600C_A, C4_03680C_A, C4_03690C_A, C4_03700W_A, C4_03710C_A, C4_03720C_A, C4_03770W_A, C4_03780C_A, C4_03810W_A, C4_03850W_A, C4_03860C_A, C4_03880W_A, C4_03930C_A, C4_04010W_A, C4_04040W_A, C4_04090C_A, C4_04120C_A, C4_04130W_A, C4_04140W_A, C4_04160W_A, C4_04180C_A, C4_04190C_A, C4_04200C_A, C4_04230W_A,
C4_04240C_A, C4_04250W_A, C4_04270W_A, C4_04280C_A, C4_04300C_A, C4_04330C_A, C4_04350W_A, C4_04360W_A, C4_04440W_A, SAK1, C4_04510W_A, OMA1, C4_04560C_A, C4_04600C_A, C4_04620C_A, C4_04630C_A, C4_04650W_A, C4_04660C_A, C4_04670C_A, C4_04720W_A, C4_04750W_A, C4_04760C_A, C4_04800W_A, C4_04860W_A, C4_04870C_A,
C4_04920W_A, C4_04930C_A, C4_04950W_A, C4_04970C_A, C4_04980W_A, C4_04990C_A, C4_05000W_A, HUB1, C4_05080C_A, C4_05180C_A, C4_05200C_A, PIS1, C4_05220C_A, C4_05250W_A, C4_05340W_A, C4_05360C_A, C4_05390W_A, C4_05400C_A, C4_05440C_A, C4_05590W_A, SEG1, C4_05620C_A, C4_05630W_A, C4_05640C_A, C4_05740C_A,
C4_05790W_A, C4_05800C_A, C4_05810W_A, C4_05820W_A, C4_05860W_A, C4_05870C_A, C4_05890W_A, C4_05900C_A, C4_05970W_A, C4_05980C_A, REV1, C4_06040W_A, NUM11, C4_06140C_A, C4_06150C_A, C4_06160W_A, C4_06170C_A, C4_06230C_A, C4_06240W_A, C4_06280C_A, C4_06290W_A, C4_06370C_A, SYF1, C4_06420W_A, C4_06430C_A,
C4_06440C_A, C4_06450W_A, TCA17, C4_06470W_A, C4_06650W_A, C4_06660W_A, C4_06670W_A, C4_06690C_A, C4_06730C_A, C4_06740C_A, C4_06770W_A, C4_06810C_A, C4_06860C_A, SEM1, C4_06940C_A, C4_06950W_A, C4_06960W_A, MNN46, C4_07010C_A, C4_07040W_A, C4_07080C_A, BRR2, C4_07130W_A, C4_07200C_A, C4_07210W_A,
C4_07220C_A, C4_07260W_A, C5_00140C_A, C5_00170W_A, C5_00230C_A, C5_00330C_A, EIP1, C5_00390C_A, C5_00510W_A, DNF2, C5_00580W_A, C5_00610C_A, C5_00750C_A, C5_00850C_A, C5_01200W_A, C5_01350W_A, C5_01410C_A, C5_01420W_A, C5_01440C_A, C5_01880C_A, C5_01890W_A, DOP1, C5_02110W_A, C5_02220C_A, OPY1,
C5_02390C_A, C5_02400W_A, C5_02450W_A, C5_02500C_A, C5_02510C_A, C5_02520W_A, C5_02560C_A, C5_02680W_A, C5_02690W_A, HIR2, C5_02830W_A, C5_02920W_A, C5_02980C_A, C5_03140C_A, C5_03150W_A, C5_03260C_A, C5_03300C_A, C5_03510C_A, C5_03560W_A, C5_03710C_A, C5_03770C_A, C5_03830C_A, C5_03870C_A, C5_03930C_A, C5_03950W_A,
C5_03960W_A, C5_03980W_A, C5_04050W_A, C5_04150C_A, C5_04260W_A, C5_04320C_A, C5_04380C_A, C5_04390C_A, C5_04410C_A, C5_04420W_A, C5_04470C_A, C5_04550W_A, C5_04870W_A, C5_04920C_A, C5_04940W_A, C5_04950C_A, C5_04960W_A, C5_05020C_A, C5_05040W_A, C5_05060C_A, C5_05210W_A, COR1, PSY4, C5_05440C_A, NUO3,
C6_00210W_A, C6_00260W_A, C6_00310W_A, C6_00400C_A, C6_00700C_A, C6_00770C_A, C6_00800C_A, GPX31, C6_00890W_A, C6_00900C_A, AIP5, C6_00930C_A, C6_00980C_A, C6_01300W_A, C6_01370W_A, C6_01450C_A, C6_01460C_A, C6_01490C_A, C6_01550C_A, C6_01590W_A, C6_01620W_A, GBU1, C6_01750C_A, C6_01950C_A, C6_01960W_A,
C6_02020C_A, C6_02030C_A, SLM2, C6_02090C_A, CMI1, C6_02140W_A, C6_02160W_A, C6_02190C_A, C6_02200C_A, C6_02210W_A, C6_02330W_A, C6_02420W_A, C6_02490C_A, C6_02640C_A, C6_02660C_A, C6_02680W_A, C6_02720C_A, C6_02790C_A, C6_02800W_A, C6_02990W_A, C6_03050C_A, C6_03180C_A, C6_03260W_A, C6_03290W_A, C6_03300C_A,
C6_03310W_A, C6_03320W_A, C6_03330C_A, C6_03360C_A, C6_03370W_A, C6_03430C_A, C6_03520C_A, CCZ1, C6_03780C_A, C6_03800C_A, C6_03820C_A, C6_03880W_A, C6_03960W_A, C6_03990C_A, C6_04110W_A, C6_04120C_A, C6_04250W_A, C6_04410C_A, C6_04420W_A, C6_04480C_A, C6_04550C_A, C7_00030W_A, C7_00120W_A, C7_00130W_A, C7_00140C_A,
C7_00200W_A, C7_00260C_A, C7_00350C_A, C7_00430W_A, C7_00630C_A, INP52, C7_00760C_A, C7_00790W_A, C7_00830C_A, GDA100, C7_00880C_A, C7_01040C_A, C7_01050W_A, MSC3, C7_01100C_A, C7_01170C_A, C7_01230C_A, C7_01320W_A, C7_01380W_A, C7_01390W_A, C7_01430C_A, C7_01670W_A, C7_01690W_A, C7_01700W_A, C7_01710W_A,
C7_01720W_A, C7_01740C_A, MCP1, NSL1, C7_01910C_A, C7_01940C_A, C7_01960W_A, C7_01990C_A, C7_02010C_A, C7_02080W_A, C7_02090C_A, C7_02130W_A, C7_02170C_A, C7_02310C_A, C7_02350C_A, C7_02370W_A, C7_02450W_A, C7_02540W_A, C7_02630W_A, C7_02670W_A, C7_02850W_A, C7_03030W_A, C7_03150W_A, C7_03160W_A, C7_03240W_A,
C7_03260C_A, C7_03280C_A, C7_03310W_A, C7_03350C_A, C7_03370C_A, C7_03460W_A, C7_03470W_A, C7_03580C_A, C7_03650W_A, C7_03680W_A, C7_03730C_A, C7_03780C_A, C7_03860W_A, C7_04000W_A, C7_04210C_A, C7_04310C_A, CAC2, CAN1, CAN2, CAP1, CAP4, CAS1, CAS5, CAT2, CAT8,
CBR1, CCH1, CCN1, CCR4, CDC10, CDC12, CDC15, CDC28, CDC3, CDC34, CDC4, CDC50, CDC68, CDL1, CDR11, CDR3, CDS1, CEK1, CFL1, CGR1, CGT1, CHC1, CHK1, CHO1, CHO2,
CHS2, CHS3, CHS4, CHS5, CHS7, CHT1, CHT4, CIP1, CIRT4B, CIT1, CLB4, CLC1, CLN3, CMD1, CMK2, CMP1, CNH1, COG4, COX11, COX13, COX17, COX2, COX3B, COX5, COX6,
COX7, COX8, COX9, CPA1, CPA2, CPH1, CPH2, CPP1, CPY1, CRD2, CRG1, CRH11, CRL1, CRN1, CRZ1, CRZ2, CR_00040C_A, CR_00090C_A, CR_00110W_A, CR_00160C_A, CR_00220W_A, CR_00270C_A, CR_00280C_A, CR_00290W_A, CR_00310C_A,
CR_00380W_A, CR_00420W_A, CR_00600C_A, CR_00750C_A, CR_00880W_A, CAB3, CR_00990W_A, PRP40, CR_01080W_A, CR_01090W_A, CR_01130W_A, CR_01170W_A, CR_01220W_A, CR_01300W_A, CR_01350C_A, CR_01720W_A, BIO3, CR_02060W_A, FRK1, CR_02260C_A, CR_02270C_A, CR_02300C_A, CR_02380C_A, CR_02410W_A, CR_02510W_A,
CR_02620C_A, CR_02630C_A, CR_02670C_A, CR_02680W_A, CR_02800C_A, CR_02880W_A, ATG13, CR_02960W_A, CR_03000C_A, CR_03130W_A, CR_03220C_A, CR_03230W_A, CR_03250C_A, CR_03480W_A, CR_03520C_A, CR_03530W_A, CR_03690W_A, CR_03700C_A, CR_03710C_A, CR_03730C_A, CR_03780C_A, SEC63, CR_04350C_A, CR_04390C_A, CR_04410W_A,
CR_04490C_A, CR_04680C_A, INO80, CR_04820W_A, CR_04830C_A, CR_04850C_A, CR_04870C_A, CR_04880W_A, CR_05030W_A, BIR1, SAP155, CR_05310W_A, CR_05360C_A, CR_05440W_A, CR_05450C_A, CR_05460W_A, CR_05480W_A, CR_05500C_A, CR_05540C_A, CR_05700C_A, MDM36, CR_05750W_A, CR_05760C_A, CR_05800C_A, CR_05860W_A,
CR_05980W_A, CR_06040W_A, CR_06170W_A, CR_06250W_A, CR_06270W_A, CR_06380C_A, CR_06430W_A, HRD1, CR_06510W_A, YBH3, CR_06620W_A, CR_07110C_A, CR_07140C_A, CR_07160C_A, CR_07170W_A, CR_07190W_A, CR_07220C_A, CR_07250C_A, CR_07350W_A, CR_07370W_A, CR_07480W_A, CR_07500W_A, CR_07570W_A, CR_07700W_A, CR_07830C_A,
CR_07850W_A, CR_08050C_A, CR_08200C_A, CR_08290W_A, CR_08310C_A, CR_08420W_A, CR_08470W_A, CR_08650C_A, CR_08670C_A, CR_08720W_A, CR_08920W_A, CR_08980C_A, SLP3, CR_09010C_A, CR_09040W_A, CR_09070C_A, CR_09100C_A, CR_09190C_A, CR_09230C_A, CR_09410W_A, CR_09500C_A, CR_09530C_A, CR_09560C_A, CR_09570W_A, CR_09580C_A,
CR_09590W_A, CR_09610C_A, CR_09750C_A, GNP2, CR_09990W_A, CR_10000C_A, CR_10020C_A, CR_10130W_A, CR_10140W_A, CR_10180W_A, CR_10200W_A, CR_10230W_A, CR_10420W_A, CR_10530W_A, CR_10600C_A, CR_10610C_A, BPL1, CSA1, CSA2, CSH1, CSH3, CSO99, CSP37, CST5, CTA26,
CTA6, CTA7, CTA9, CTM1, CTN1, CTN3, CTR1, CUE5, CUP1, CUP2, CUP9, CWH41, CWH43, CYB2, CYR1, CYT2, CZF1, DAC1, DAG7, DAL4, DAL5, DAL52, DAL7, DAL9, DAO1,
DAO2, DCR1, DDR48, DEF1, DFG10, DFG5, DFI1, DIT2, DLD1, DLD2, DOA1, DOA4, DOS2, DOT5, DPM1, DPM3, DPP1, DPP3, DQD1, DUG3, DUO1, DUR1,2, DUR3, DUR4, DYN1,
EBP7, ECI1, ECM15, ECM17, ECM18, ECM21, ECM22, ECM29, ECM331, ECM38, ECM4, ECM42, ECM7, EFG1, EHD3, EMP70, ENA2, ENA21, END3, ERG8, ERO1, ERV25, ERV29, ESA1, EXM2,
EXO84, FAA2, FAA2-1, FAA2-3, FAA21, FAB1, FAD1, FAD2, FAS1, FAV1, FAV3, FBP1, FDH1, FESUR1, FET31, FGR10, FGR13, FGR14, FGR22, FGR28, FGR29, FGR3, FGR34, FGR38, FGR47,
FGR6-1, FGR6-10, FGR6-3, FGR6-4, FLC1, FLC2, FMO1, FMO2, FMP45, FMT1, FOL1, FOX2, FOX3, FRE3, FRP2, FRP3, FRP6, FTH1, FUM12, FUN31, FUR4, FUS1, FZO1, GAC2, GAL1,
GAL10, GAL102, GAL4, GAL7, GAP1, GAP2, GAP5, GAP6, GAT1, GCA1, GCA2, GCN2, GCN4, GCY1, GDB1, GDH2, GDH3, GDS1, GEA2, GEF2, GFA1, GIN4, GLC3, GLG2, GLN3,
GLO2, GLT1, GLX3, GNP1, GOA1, GOR1, GPD1, GPI8, GPR1, GPX1, GRE2, GRE3, GRP1, GRP2, GRR1, GRX1, GRX3, GSG1, GSL2, GST1, GST2, GST3, GTT11, GUT2, GVP36,
GYP1, GYP2, GYP7, GZF3, HAC1, HAK1, HAL9, HAP2, HAP3, HAP31, HAP41, HBR2, HET1, HEX1, HEX3, HFL2, HGC1, HGT1, HGT14, HGT17, HGT19, HGT2, HGT20, HGT3, HGT5,
HGT6, HGT7, HHT1, HIP1, HIS4, HIS5, HMS1, HNM1, HNM4, HOL2, HOM3, HOM6, HOS1, HOS3, HRQ2, HRR25, HRT2, HSE1, HSL1, HSM3, HWP2, HXK1, HXT5, HYM1, HYR1,
HYR3, ICL1, IDP1, IDP2, IFA14, IFA21, IFD3, IFD6, IFF11, IFF4, IFF6, IFF8, IFG3, IFI3, IFR1, IFU5, IHD2, ILV2, ILV6, IML2, INN1, INO1, INO4, INP51, IPK1,
IPK2, IRE1, IRO1, IRS4, ISA1, ISN1, IST2, ISU1, ITR1, JAB1, JEM1, JEN2, KEL1, KEX2, KGD1, KGD2, KIC1, KIN2, KIP3, KIS1, KIS2, KNS1, KOG1, KRE5, KRE6,
KRE9, KSP1, KTR4, LAB5, LAG1, LAP3, LAP4, LAP41, LCB4, LEA1, LEM3, LEU1, LEU2, LEU4, LEU42, LHS1, LIP7, LKH1, LPG20, LPI9, LSC2, LSP1, LYP1, LYS1, LYS12,
LYS143, LYS2, LYS22, LYS4, LYS9, MAE1, MAL31, MBP1, MCA1, MCD4, MCR1, MCT1, MDH1, MDH1-1, MDM10, MDM34, MEC1, MED16, MED20, MED21, MED3, MED5, MEP1, MEP2, MET10,
MET13, MET14, MET15, MET28, MET3, MET4, MHP1, MID1, MIG1, MIT1, MKK2, MLH1, MLP1, MLS1, MLT1, MMS22, MNL1, MNN1, MNN10, MNN12, MNN15, MNN21, MNN24, MNN4, MNN45,
MNR2, MNS1, MOB2, MODF, MOH1, MON2, MPH1, MPT5, MRE11, MRF1, MRP8, MRV1, MRV2, MRV8, MSB1, MSB2, MSH2, MSN5, MSO1, MSS4, MTLA1, MTW1, MUC1, MUQ1, MVB12,
MXR1, MYO1, MYO2, MYO5, NAD1, NAD2, NAD3, NAD4, NAD4L, NAD5, NAD6, NAG1, NAG4, NBP2, NBP35, NCE103, NCR1, NDH51, NIF3, NIP100, NIT3, NMT1, NOT4, NPL4, NPR1,
NRG1, NRG2, NUC2, NUO1, NUO2, NUP, NUP60, NUP84, OAC1, OLE1, OPI1, OPT1, OPT6, OPY2, ORM1, OSH3, OSM2, OST1, OXR1, OYE2, OYE22, OYE32, PAN1, PAN3, PCK1,
PCL1, PCL2, PCL5, PCL7, PCT1, PDA1, PDB1, PDC12, PDE1, PDE2, PDI1, PDK2, PDX1, PEP1, PEP12, PEP3, PEP7, PEP8, PEX1, PEX11, PEX12, PEX2, PEX22, PEX4, PEX5,
PEX6, PEX8, PFK26, PGA1, PGA13, PGA16, PGA19, PGA22, PGA23, PGA31, PGA33, PGA34, PGA37, PGA38, PGA4, PGA41, PGA43, PGA48, PGA52, PGA53, PGA54, PGA57, PGA58, PGA59, PGA6,
PGA62, PGA63, PGM2, PHHB, PHM5, PHM7, PHO114, PHO4, PHO81, PHO84, PHO85, PHO87, PHO89, PHR1, PHR2, PIKA, PIN3, PIR1, PKC1, PKH2, PKH3, PLB3, PLC1, PLC2, PLD1,
PMC1, PMR1, PMT1, PMT2, PMT4, PMT6, PNC1, PNG2, PNP1, POL3, POL30, POL93, POR1, POS5, POT1, POX1, POX1-3, PPE1, PPG1, PPS1, PPZ1, PR26, PRA1, PRB1, PRC2,
PRC3, PRD1, PRE10, PRE8, PRK1, PRN2, PRP13, PRX1, PSA2, PSD1, PSD2, PSP1, PST2, PST3, PTC4, PTC5, PTC7, PTC8, PTP1, PTP2, PUF3, PXA1, PXA2, PYC2, QCR2,
QCR7, QCR9, QDR3, RAD14, RAD2, RAD59, RAD7, RAM1, RAS2, RAV2, RAX2, RBD1, RBK1, RBR1, RBT1, RBT4, RBT7, RCE1, RCN1, RCT1, RDI1, REG1, REP1, RER2, REV3,
RFA1, RFC5, RFX1, RFX2, RGA2, RGD1, RGD3, RGS2, RGT1, RHB1, RIB5, RIC1, RIM101, RIM15, RIM20, RIM8, RIM9, RLM1, RNR22, RNY11, ROM2, ROT1, ROT2, RPM2, RPN4,
RPN6, RPT5, RSP5, RTA2, RTA3, RTA4, RTS1, RTT101, RVS167, SAC6, SAC7, SAL6, SAM51, SAP1, SAP10, SAP4, SAP9, SAP98, SAP99, SAS3, SCP1, SCS7, SCT1, SCT2, SDH12,
SDH2, SDS24, SEC1, SEC10, SEC12, SEC13, SEC15, SEC18, SEC2, SEC22, SEC23, SEC24, SEC3, SEC34, SEC5, SEC7, SEC72, SEC8, SEC9, SEF2, SEN1, SFC1, SFL2, SFT1, SFT2,
